Kinetic measurements of one enzymatic reaction
Trypanosoma brucei: trypanothione synthase (EC 6.3.1.9), tryS (Q8IEX1). Source: Dissecting the catalytic mechanism of Trypanosoma brucei trypanothione synthetase by kinetic analysis and computational modeling (PMID 23814051).
  forward direction

Reaction: Reduced glutathione + Enzyme-ATP complex <-> Enzyme-ATP-Glutathione complex (SABIO-RK)